Pathway figure: Differentially expressed transcripts in FSGS were enriched in the JAK-STAT pathway in the tubulointerstitium
Paper: JAK-STAT signaling is activated in the kidney and peripheral blood cells of patients with focal segmental glomerulosclerosis. Jianling Tao, et al. Kidney Int. 2018 Oct;94(4):795-808. PMC6744284, F6
Possible Homo sapiens genes, matched automatically to the figure's text: GAST, SERPING1, JAK2, KCTD12, MTOR, JUN, FOS, FITM2, BAD, TNFSF10, IFNG, TP53, TLR3
Possible Mus musculus genes, matched automatically to the figure's text: Gast, Serping1, Jak2, Stat3, Kctd12, Mtor, Jun, Fos, Fitm2, Bad, Tnfsf10, Ifng, Tlr3

Caption: Differentially expressed transcripts in FSGS were enriched in the JAK-STAT pathway in the tubulointerstitium. (A) Signaling network nodes highlighted in purple indicate those genes that were differentially expressed in FSGS relative to living donor controls, while shading of the nodes indicates up-regulation (red) or down-regulation (green) in FSGS relative to living donor controls. (B) Upstream regulator analysis identified a predicated activation of IFNG and STAT1 in the tubulointerstitium with evidence supporting activation of STAT1 indicated (C).
